# 4-Coumaryl alcohol + Acetyl-CoA <=> Coumaryl acetate + CoA
KEGG reaction R10254

Equation:
4-Coumaryl alcohol + Acetyl-CoA <=> Coumaryl acetate + CoA

Compounds:
  CoA (C00010, C21H36N7O16P3S)
  Acetyl-CoA (C00024, C23H38N7O17P3S)
  4-Coumaryl alcohol (C02646, C9H10O2)
  Coumaryl acetate (C20465, C11H12O3)

Substrate-product pairs:
  CoA / Acetyl-CoA (RC00004)
  4-Coumaryl alcohol / Coumaryl acetate (RC00041)

Pathways:
  Phenylpropanoid biosynthesis (map00940)
  Biosynthesis of secondary metabolites (map01110)

Enzymes:
  (EC 2.3.1.-)

Orthologs:
  coniferyl alcohol acyltransferase (CFAT, K17054)

Comment:
  coniferyl alcohol acyltransferase (CFAT)
